Organism: Homo sapiens
Source: CORUM
Cell line: HEK293 cells
Purification: anti tag coimmunoprecipitation
Reference: PMID 15361868

Subunits (3):
- IRF7 (interferon regulatory factor 7): Interferon regulatory factor 7
- MYD88 (MYD88 innate immune signal transduction adaptor): Myeloid differentiation primary response protein MyD88
- TRAF6 (TNF receptor associated factor 6): TNF receptor-associated factor 6

Complex: IRF7-MYD88-TRAF6 complex
TLR-mediated IFN-alpha production requires the formation of a complex consisting of MyD88, TRAF6 and IRF7.
Synonyms: MyD88-TRAF6-IRF7 complex
Functions: pattern recognition receptor signaling pathway; toll-like receptor signaling pathway; positive regulation of type I interferon production; positive regulation of interferon-alpha production; innate immune response; defense response to virus
